MNXR177338: glucosyl-3-phosphoglycerate synthase

Reaction: (2R)-2-O-(alpha-D-glucopyranosyl)-3-phospho-glycerate (MNXM1033) + Nucleoside-Diphosphates (MNXM588202) = (2R)-3-phosphoglycerate (MNXM727604) + NDP-alpha-D-glucoses (MNXM741135)
Mass and charge balanced.
EC numbers: 2.4.1.266 (glucosyl-3-phosphoglycerate synthase)

The same reaction in each source database:
- ModelSEED rxn25196 (glucosyl-3-phosphoglycerate synthase; GPG synthase; GpgS protein; NDP-glucose:3-phospho-D-glycerate 2-alpha-D-glucosyltransferase; RXN-8851.c; a NDP-glucose glucosyl-3-phosphoglycerate synthase; glucosylphosphoglycerate synthase): 3-Phosphoglycerate + NDP-alpha-D-glucoses = 2-O-(alpha-D-Glucopyranosyl)-3-phospho-D-glycerate + Nucleoside-Diphosphates
